MNXR185057: zeaxanthin,NAD(P)H:oxygen oxidoreductase

Reaction: all-trans-zeaxanthin (MNXM1364630) + 2 H(+) (MNXM1) + 2 Reduced-ferredoxins (MNXM681091) + O2 (MNXM735438) = all-trans-antheraxanthin (MNXM586) + 2 Oxidized-ferredoxins (MNXM588581) + H2O (WATER)
Mass and charge balanced.
Compounds:
- all-trans-zeaxanthin (MNXM1364630; chebi:27547), C40H56O2, charge 0, SMILES CC1=C(/C=C/C(C)=C/C=C/C(C)=C/C=C/C=C(C)/C=C/C=C(C)/C=C/C2=C(C)C[C@@H](O)CC2(C)C)C(C)(C)C[C@H](O)C1
- H(+) (MNXM1; mnx:PROTON), H, charge 1, SMILES [H+]
- Reduced-ferredoxins (MNXM681091; seedM:cpd28082), Fe2S2*8, charge 5, SMILES [*][*][Fe+2]1([*][*])S[Fe+3]([*][*])([*][*])S1
- O2 (MNXM735438; chebi:15379), O2, charge 0, SMILES O=O
- all-trans-antheraxanthin (MNXM586; chebi:27867), C40H56O3, charge 0, SMILES CC1=C(/C=C/C(C)=C/C=C/C(C)=C/C=C/C=C(C)/C=C/C=C(C)/C=C/[C@@]23O[C@]2(C)C[C@@H](O)CC3(C)C)C(C)(C)C[C@H](O)C1
- Oxidized-ferredoxins (MNXM588581; seedM:cpd27757), Fe2S2*8, charge 6, SMILES [*][*][Fe+3]1([*][*])S[Fe+3]([*][*])([*][*])S1
- H2O (WATER; mnx:WATER), H2O, charge 0, SMILES [H]O[H]

The same reaction in each source database:
- ModelSEED rxn43280 (zeaxanthin,NAD(P)H:oxygen oxidoreductase): O2 + 2 H+ + Zeaxanthin + 2 Reduced-ferredoxins = H2O + Antheraxanthin + 2 Oxidized-ferredoxins
